Candidate Homo sapiens genes, from OCR of the figure and alias matching: MANF, NPM1, MMP2, PCNA, MMP9

Caption: Schematic diagram of MANF and NPM1 interaction in the trophoblast during URM pathogenesis. In the trophoblasts of patients with URM, overexpressed MANF protein appears to undergo nuclear translocation and interacts with NPM1, resulting in increased ubiquitination of NPM1, decreased expression of NPM1, increased activation of the p53 signaling pathway, limited proliferation of trophoblastic cells, decreased invasion and migration functions, and induced miscarriage.
Paper: MANF Promotes Unexplained Recurrent Miscarriages by Interacting with NPM1 and Downregulating Trophoblast Cell Migration and Invasion. Yuan Fang, et al. Int J Biol Sci. 2024;20(1):296-311. PMC10750294, F8
Pathway figure: MANF Promotes Unexplained Recurrent Miscarriages by Interacting with NPM1 and Downregulating Trophoblast Cell Migration and Invasion
